Junb: innate immunity interactions
Curated in InnateDB. Organism: Mus musculus.

- Junb physically associates with Bcl11b gene (physical association; Bcl11b DNA). electrophoretic mobility supershift assay, epithelial cell, embryonic kidney cell line, PMID 22983707
- Junb physically associates with Ctla4 gene (physical association; Ctla4 DNA). electrophoretic mobility supershift assay, epithelial cell, embryonic kidney cell line, PMID 22983707